A KEGG ortholog group

Functional classification:
KEGG Orthology (KO) > Brite Hierarchies > Protein families: genetic information processing > Ubiquitin system
Enzymes > 2. Transferases > 2.3  Acyltransferases > 2.3.2  Aminoacyltransferases > 2.3.2.27  RING-type E3 ubiquitin transferase
Ubiquitin system > Ubiquitin ligases (E3) > Single Ring-finger type E3 > UBR box proteins

This ortholog is E3 ubiquitin-protein ligase UBR3.
KEGG ortholog K11978
Symbol: UBR3
EC: 2.3.2.27

Genes in model organisms:
Homo sapiens (human): UBR3
Mus musculus (house mouse): Ubr3
Drosophila melanogaster (fruit fly): Ubr3
Caenorhabditis elegans (nematode): F10G7.10
Rattus norvegicus (rat): Ubr3
Danio rerio (zebrafish): ubr3

References:
Meisenberg C et al. Ubiquitin ligase UBR3 regulates cellular levels of the essential DNA repair protein APE1 and is required for genome stability. Nucleic Acids Res 40:701-11 (2012) PMID:21933813
